Pathway figure: Insulin receptor signaling activates proteases for amyloidogenic proteins
Paper: Combined immunotherapy with “anti-insulin resistance” therapy as a novel therapeutic strategy against neurodegenerative diseases. Yoshiki Takamatsu, et al. NPJ Parkinsons Dis. 2017;3:4. PMC5445606, F4

Caption: Insulin receptor signaling activates proteases for amyloidogenic proteins. A schematic figure showing that insulin receptor signaling pathway targets IDE and degrades both insulin and Aβ. Similarly, KLK6 may be regulated by insulin receptor signaling pathway to degrade αS
